Target: CA11
Organism: Homo sapiens
Identifier: O75493
Protein name: Carbonic anhydrase-related protein 11

Regulation collected from pathway and interaction resources:
NR1I2 (Nuclear receptor subfamily 1 group I member 2) induces transcription of CA11 [HTRI, HTRIdb, DoRothEA confidence D; PMID 19129222]

Intercellular roles and location: ecm, extracellular, intracellular, secreted